Diacylglyceryl-2-aminoethylphosphonate (cpd12746) in ModelSEED biochemistry

formula C7H12NO7PR2, charge 0, mass 254.0; SMILES *C(=O)OCC(COP(=O)([O-])CC[NH3+])OC(*)=O

KEGG C05675

Formed in:
- CMPciliatine + 1,2-Diacyl-sn-glycerol <=> CMP + H+ + Diacylglyceryl-2-aminoethylphosphonate (rxn06811, EC 2.7.8.1)
Consumed in:
- Diacylglyceryl-2-aminoethylphosphonate <=> Diacylglyceryl-2-trimethylaminoethylphosphonate (rxn06813)